Pathway: N(7)-methylguanine-tRNA biosynthesis
Organism: Shewanella baltica (strain OS223)

Class: tRNA modification

Member: tRNA (guanine-N(7)-)-methyltransferase, gene trmB (Sbal223_1326), UniProt B8E918, EC 2.1.1.33
  guanosine(46) in tRNA + S-adenosyl-L-methionine = N(7)-methylguanosine(46) in tRNA + S-adenosyl-L-homocysteine [RHEA:42708]
  Evidence for the pathway: by sequence model
